Organism: Citrifermentans bemidjiense (strain ATCC BAA-1014 / DSM 16622 / JCM 12645 / Bem) (Geobacter bemidjiensis)

Sub-pathway: sulfite from sulfate
Step 1 of 3: Sulfate adenylyltransferase subunit 2, gene cysD (Gbem_2353), UniProt B5EF56, EC 2.7.7.4
  sulfate + ATP + H(+) = adenosine 5'-phosphosulfate + diphosphate [RHEA:18133]
  Function: With CysN forms the ATP sulfurylase (ATPS) that catalyzes the adenylation of sulfate producing adenosine 5'-phosphosulfate (APS) and diphosphate, the first enzymatic step in sulfur assimilation pathway. APS synthesis involves the formation of a high-energy phosphoric-sulfuric acid anhydride bond driven by GTP hydrolysis by CysN coupled to ATP hydrolysis by CysD.
  Evidence for the pathway: by sequence model

Pathway: hydrogen sulfide biosynthesis (sulfur metabolism) in Citrifermentans bemidjiense (strain ATCC BAA-1014 / DSM 16622 / JCM 12645 / Bem) (Geobacter bemidjiensis).
